(S)-lactate (Homo sapiens): relations recorded in HumanCyc
These relations were computed from reaction records, so a cited paper may support only one of the underlying steps.

(S)-lactate is used to produce (S)-lactic acid [PMID 12024214, 15634722, 15917240].